A compound

Properties
Formula: C2H8NO3P
Exact mass: 125.0242
Mol weight: 125.06

Name of this compound: D-(1-Aminoethyl)phosphonate
KEGG compound C03782
Also called: D-(1-Aminoethyl)phosphonic acid

Cross-references
CAS: 60687-36-7
PubChem: 6533
ChEBI: 4075
PDB-CCD: GG7[PDBj]
J-GLOBAL: J81.190D
